microRNA: hsa-miR-346
Species: Homo sapiens
Database: DIANA-TarBase

Experimentally supported targets (3):
- DCAF11 (DDB1 and CUL4 associated factor 11)
- USP22 (ubiquitin specific peptidase 22)
- ZCCHC24 (zinc finger CCHC-type containing 24)
